# Xestoquinone
KEGG compound C20073
Also called: (+)-Xestoquinone; XQN

## Properties
Formula: C20H14O4
Exact mass: 318.0892
Mol weight: 318.32

## Cross-references
CAS: 97743-96-9
PubChem: 135626536
KNApSAcK: C00040699
